Kinetic measurements of one enzymatic reaction
Brassica napus: Sulfotransferases (EC 2.8.2), O82410. Source: Inactivation of brassinosteroid biological activity by a salicylate-inducible steroid sulfotransferase from Brassica napus (PMID 10409637).
  - forward direction; rate law Michaelis-Menten; recombinant; pH 7.5, 25 °C; concentration(unknown compound) 0.1 mg/ml, Vmax 9.6e-09 katal g^-1, concentration(3'-Phosphoadenylyl sulfate) 5e-06 M, Vmax/Km(24-Epiteasterone) 0.0023 katal M^-1 g^-1, concentration(24-Epiteasterone) 5e-06 to 5e-05 M, Km(24-Epiteasterone) 4.2e-06 M

Reaction: 3'-Phosphoadenylyl sulfate + 24-Epiteasterone <-> Adenosine 3',5'-bisphosphate + 24-Epiteasterone-22-O-sulfate (SABIO-RK)